Changes in the transsulfuration following LPS stimulation with or without DCA pretreatment
Stimulating pyruvate dehydrogenase complex reduces itaconate levels and enhances TCA cycle anabolic bioenergetics in acutely inflamed monocytes. Xuewei Zhu, et al. J Leukoc Biol. ;107(3):467-484. PMC7044062, F9

THP-1 cells were pretreated with vehicle or DCA (30 min) followed by stimulation with LPS (1 μg/ml) as described in . Biochemicals in the transsulfuration pathway were measured, and box plots of the levels of selected analytes in the pathway shown. Significant differences are indicated for LPS relative to untreated cells (LPS) or DCA pretreatment relative to LPS (DCA+LPS) for each corresponding time point. Green boxes indicate a significant difference (p≤0.05) between the groups shown; metabolite ratio of <1.00. Light green boxes indicate narrowly missed the statistical cutoff for significance 0.05<p<0.10; metabolite ratio of <1.00. Red boxes indicate a significant difference (p≤0.05) between the groups shown; metabolite ratio of ≥1.00. N=5.
